DDB1- and CUL4-associated factor 13
KEGG ortholog K11806
Symbol: DCAF13, WDSOF1

[Functional classification]
KEGG Orthology (KO) > Brite Hierarchies > Protein families: genetic information processing > Ribosome biogenesis
KEGG Orthology (KO) > Brite Hierarchies > Protein families: genetic information processing > Ubiquitin system
Ribosome biogenesis > Eukaryotic type > 90S particles > Other 90S particles
Ubiquitin system > Ubiquitin ligases (E3) > Multi subunit type E3 > Cul4 complex > Target recognizing subunit (DCAF)

[Genes in model organisms]
Homo sapiens (human): DCAF13
Mus musculus (house mouse): Dcaf13
Drosophila melanogaster (fruit fly): CG7275
Caenorhabditis elegans (nematode): dcaf-13
Saccharomyces cerevisiae (budding yeast): SOF1
Arabidopsis thaliana (thale cress): AT4G28450
Rattus norvegicus (rat): Dcaf13
Danio rerio (zebrafish): dcaf13
Schizosaccharomyces pombe (fission yeast): sof1
Oryza sativa japonica (Japanese rice): 4326362

[Cross-references]
COG: COG2319

[References]
Bax R et al. Saccharomyces cerevisiae Sof1p associates with 35S Pre-rRNA independent from U3 snoRNA and Rrp5p. Eukaryot Cell 5:427-34 (2006) doi:10.1128/EC.5.3.427-434.2006
Jin J et al. A family of diverse Cul4-Ddb1-interacting proteins includes Cdt2, which is required for S phase destruction of the replication factor Cdt1. Mol Cell 23:709-21 (2006) doi:10.1016/j.molcel.2006.08.010
